# RBPJL (recombination signal binding protein for immunoglobulin kappa J region like)

Organism: Homo sapiens
Source: OmniPath curated transcription factor targets

Targets, with the resources that list them (1):
- HEY1 (hes related family bHLH transcription factor with YRPW motif 1): KEGG
